# Piriprost potassium (USAN)
KEGG drug D05499

[Properties]
  Formula: C26H34NO4. K
  Exact mass: 463.2125
  Mol weight: 463.65

[Efficacy]
  Antiasthmatic, Arachidonate 5-lipoxygenase inhibitor

[Targets]
  ALOX5

[Pathways of the targets]
  Arachidonic acid metabolism (hsa00590)

[Classification]
  Target-based classification of drugs > Enzymes > Oxidoreductases (EC1) > Dioxygenases > ALOX5

[Comment]
  Prostaglandin derivative
  Chemical structure group: DG02899

[Cross-references]
  CAS: 88851-62-1
  PubChem: 47207168
  LigandBox: D05499
